MNXR110231: 2,6-dimethyl-5-methylene-3-oxo-heptanoyl-CoA C-acetyltransferase

Reaction: propanoyl-CoA + 3-Isopropylbut-3-enoyl-CoA = CoA + 2,6-Dimethyl-5-methylene-3-oxo-heptanoyl-CoA
Mass and charge balanced.
EC numbers: 2.3.1.-

The same reaction in each source database:
- KEGG R06414 (2,6-dimethyl-5-methylene-3-oxo-heptanoyl-CoA C-acetyltransferase): 2,6-Dimethyl-5-methylene-3-oxo-heptanoyl-CoA + CoA <=> 3-Isopropylbut-3-enoyl-CoA + Propanoyl-CoA
- ModelSEED rxn04277 (2,6-Dimethyl-5-methylene-3-oxo-heptanoyl-CoA C-acetyltransferase; R06414): CoA + 2,6-Dimethyl-5-methylene-3-oxo-heptanoyl-CoA = Propionyl-CoA + 3-Isopropylbut-3-enoyl-CoA
